A tailoring enzyme of natural product biosynthesis.

Cofactors: PAPS

Reaction 1: sulfonation. N-sulfonation of saxitoxin
  NC(=O)OC[C@@H]1N=C(N)N2CCC(O)(O)[C@@]23NC(N)=N[C@@H]13 => NC1=N[C@H]2[C@H](COC(=O)NS(=O)(=O)O)N=C(N)N3CCC(O)(O)[C@]23N1 (N-21 sulfonation of saxitoxin to produce Gonyautoxin 5)
  reaction SMARTS: [#8:1]=[#6:2](-[#8:4]-[#6:5]\[#6@:6]1-[#6@:10]2-[#6@:17]3(\[#6:16](-[#8:20])(-[#8:19])-[#6:15]-[#6:14]-[#7:21]-3-[#6:8](-[#7:9])=[#7:7]-1)/[#7:13]-[#6:12](-[#7:18])=[#7:11]/2)-[#7:3]>>[#8:1]=[#6:2](-[#8:4]-[#6:5]\[#6@:6]1-[#6@:10]2-[#6@:17]3(\[#6:16](-[#8:19])(-[#8:20])-[#6:15]-[#6:14]-[#7:21]-3-[#6:8](-[#7:9])=[#7:7]-1)/[#7:13]-[#6:12](-[#7:18])=[#7:11]/2)-[#7:3]-[#16](-[#8])(=[#8])=[#8]
  evidence: Inference from genomic data and chemical structure, In vitro assay, Knock-out studies; doi:10.1021/acschembio.8b00608

References: doi:10.1021/acschembio.8b00608

The enzyme is SxtN, N-sulfotransferase (MITE MITE0000182; uniprot A0A3G2KSQ1, genpept AYN62308.1).